Target: CFAP141
Organism: Homo sapiens
Identifier: Q5VU69
Protein name: Cilia- and flagella-associated protein 141

Regulation collected from pathway and interaction resources:
AR (Androgen receptor) regulates transcription of CFAP141 [HTRIdb; PMID 20610535]
Binding partners, no direction known: NME7 [HINT, HuRI, IntAct; PMID 33961781, 36191189, 25416956, 32296183]

Intercellular roles and location: intracellular